Target: BTN1A1
Organism: Homo sapiens
Identifier: Q13410
Protein name: Butyrophilin subfamily 1 member A1

Regulation collected from pathway and interaction resources:
SOX9 (Transcription factor SOX-9) induces transcription of BTN1A1 [Pavlidis2021; PMID 26525672]

Intercellular roles and location: cell surface, cell surface ligand, extracellular, ligand, plasma membrane transmembrane, receptor, secreted, transmembrane, transmembrane predicted